Reaction: 3-Hydroxy-2-oxindole-3-acetyl-aspartic acid = 3-(O-beta-glucosyl)-(2-oxindol-3-yl)acetyl-L-aspartate
Not balanced or not checked.
Compounds:
- 3-Hydroxy-2-oxindole-3-acetyl-aspartic acid (MNXM10008; chebi:192275), C14H12N2O7, charge -2, SMILES O=C([O-])C[C@H](NC(=O)CC1(O)C(=O)NC2=C1C=CC=C2)C(=O)[O-]
- 3-(O-beta-glucosyl)-(2-oxindol-3-yl)acetyl-L-aspartate (MNXM728467; metacycM:3-O-BETA-GLUCOSYL-2-OXINDOLE-3-ACETYL-), C20H22N2O12, charge -2, SMILES O=C([O-])C[C@H](NC(=O)CC1(O[C@@H]2O[C@H](CO)[C@@H](O)[C@H](O)[C@H]2O)C(=O)NC2=C1C=CC=C2)C(=O)[O-]

The same reaction in each source database:
- ModelSEED: 3-hydroxy-2-indolone-3-acetyl-aspartic acid = 3-(O-beta-glucosyl)-2-indolone-3-acetyl-aspartic acid

Names: RXN-3202.c

Source identifiers: ModelSEED rxn23846
MetaNetX MNXR176774
